CERT1: pathway-derived functional interactions
Reactome functional interaction network. Organism: Homo sapiens.

CERT1 inhibits (-) [inhibition, same complex, shared input] PPM1L, VAPA, VAPB.
CERT1 is acted on by [activation] OSBP.
CERT1 is acted on by [catalysis] CSNK1G2, PRKD1, PRKD2, PRKD3.